Caption: The l-galactose pathway of ascorbate synthesis in plants. Pathway metabolites from d-mannose-1-P through l-ascorbate are shown with associated enzymes listed to the right of the pathway. Genes defined by Arabidopsis vtc mutations () are shown to the left of the pathway, where EST 319998 corresponds to the kiwifruit VTC2 homolog ().
Paper: Completing a pathway to plant vitamin C synthesis. James J. Giovannoni. Proc Natl Acad Sci U S A. 2007 May 29;104(22):9109-9110. PMC1890454, F1
Pathway figure: The l-galactose pathway of ascorbate synthesis in plants
